microRNA: miR-940
Species: Homo sapiens
Database: miRTarBase
Content: experimentally tested microRNA to target interactions; genes are those of the organism named

Repressed targets with strong evidence (1):
- RIF1 (replication timing regulatory factor 1): Luciferase reporter assay, Western blotting, qRT-PCR (site 5'cagaugCGUaGcauuUGCUGCa-3’); PMID 35769514
